# conserved hypothetical protein (PA3023); also called yegS

Organism: Pseudomonas aeruginosa PAO1
Location: Cytoplasmic
General function: protein kinase C-activating G-protein coupled receptor signaling pathway, metabolic process
Specific function: diacylglycerol kinase activity, lipid kinase activity, metal ion binding, NAD+ kinase activity

## Reactions
L-1-PHOSPHATIDYL-GLYCEROL + ATP => L-1-PHOSPHATIDYL-GLYCEROL-P + ADP + Hydrogen ion

## Gene Ontology
Function: diacylglycerol kinase activity; lipid kinase activity; metal ion binding; NAD+ kinase activity
Process: protein kinase C-activating G-protein coupled receptor signaling pathway; metabolic process